Curated chemical-gene interactions, Comparative Toxicogenomics Database
Organism: Homo sapiens

The compound results in increased secretion of protein:
- IL2, IL6, TNF (PMID 10496904)

The compound results in increased expression of protein:
- IL2RA (PMID 10496904)

Interactions in context:
- Thalidomide inhibits the reaction [the compound results in increased secretion of TNF protein] (PMID 10496904)

Effects on cell and tissue processes:
- [the compound results in increased secretion of TNF protein] which results in increased apoptotic process, in CD4-Positive T-Lymphocytes (PMID 10496904)
- the compound results in increased cell population proliferation, in CD4-Positive T-Lymphocytes (PMID 10496904)

Compound: lipophosphonoglycan (MeSH C008290)
